Diphenhydramine H1-Antihistamine Action
Source: PathBank, through Pathway Commons. Organism: Homo sapiens.
Pathway Commons derived these pairs by rule from the database's reactions. Any PMIDs belong to those reactions, and may not test the pair.

Relations between its molecules:
histamine affects HRH1 [PMID 2419744, 11238657, 12147327, 16354729, 18360087, 23333628].
1-phosphatidyl-1D-myo-inositol 4,5-bisphosphate is consumed under control of PLCB1 [PMID 11672421, 11752597, 15219998, 15343367, 17376402].
1-phosphatidyl-1D-myo-inositol 4,5-bisphosphate is used to produce 1D-myo-inositol 1,4,5-trisphosphate [PMID 7486687, 10579907, 11399424, 11672421, 11752597, 13678960 and 5 more]; 1,2-diacyl-sn-glycerol.
PLCB1 controls production of 1D-myo-inositol 1,4,5-trisphosphate [PMID 1319997, 1328213, 1708307, 2558572, 3144974, 7683662 and 35 more]; 1,2-diacyl-sn-glycerol [PMID 1333955, 1374290, 1376928, 1599430, 1644792, 1705565 and 20 more].
ITPR1 controls transport of the chemical calcium(2+) [PMID 1693919, 11413485, 12471263, 15545263, 16920709, 17429043 and 5 more].
Found in complexes with one another: GNAQ, GNB1, GNG2, HRH1 [PMID 7972043, 9238069, 10518015, 15004227, 15782186, 16099817 and 3 more].
GNAQ interacts with PLCB1 [PMID 11753430, 12193606, 16754659].
NFKB1 interacts with PRKCB.

Genes (8): GNAQ, GNB1, GNG2, HRH1, ITPR1, NFKB1, PLCB1, PRKCB
Small molecules (5): 1,2-diacyl-sn-glycerol; 1-phosphatidyl-1D-myo-inositol 4,5-bisphosphate; 1D-myo-inositol 1,4,5-trisphosphate; calcium(2+); histamine